L-methionine biosynthesis via salvage pathway in Thermoplasma acidophilum (strain ATCC 25905 / DSM 1728 / JCM 9062 / NBRC 15155 / AMRC-C165)

Class: Amino-acid biosynthesis

Sub-pathway: S-methyl-5-thio-alpha-D-ribose 1-phosphate from S-methyl-5'-thioadenosine (phosphorylase route)
Step 1 of 1: S-methyl-5'-thioadenosine phosphorylase, gene mtnP (Ta0332), UniProt Q9HL98, EC 2.4.2.28
  S-methyl-5'-thioadenosine + phosphate = 5-(methylsulfanyl)-alpha-D-ribose 1-phosphate + adenine [RHEA:11852]
  Function: Catalyzes the reversible phosphorylation of S-methyl-5'-thioadenosine (MTA) to adenine and 5-methylthioribose-1-phosphate. Involved in the breakdown of MTA, a major by-product of polyamine biosynthesis. Responsible for the first step in the methionine salvage pathway after MTA has been generated from S-adenosylmethionine. Has broad substrate specificity with 6-aminopurine nucleosides as preferred substrates.
  Evidence for the pathway: by sequence model
